Category: Cholesterol Uptake Protein (ChUP) or Double Stranded RNA Uptake
Organism: Homo sapiens
Source: TCDB, family

Members (2):
- SIDT1, SIDT2